A biosynthetic gene cluster
Organism: uncultured bacterium (NCBI taxon 77133)
Biosynthetic class: other
Locus: MN161664.1, positions 1-48761
Annotation: completeness unknown, quality questionable.

Genes, in cluster order
QEO74885.1 (225 aa, + strand): LuxR family DNA-binding response regulator. predicted role: regulatory
QEO74886.1 (408 aa, - strand): hypothetical protein
QEO74887.1 (201 aa, - strand): hypothetical protein
QEO74888.1 (225 aa, - strand): LuxR family DNA-binding response regulator. predicted role: regulatory
QEO74889.1 (429 aa, - strand): sensor histidine kinase. predicted role: regulatory
QEO74890.1 (276 aa, + strand): ABC transporter ATP-binding protein. predicted role: transport
QEO74891.1 (646 aa, + strand): ABC transporter, permease component
QEO74892.1 (37 aa, - strand): hypothetical protein
QEO74893.1 (84 aa, - strand): hypothetical protein
QEO74894.1 (123 aa, - strand): hypothetical protein
QEO74895.1 (70 aa, + strand): mbtH-like protein. predicted role: biosynthetic, additional
QEO74896.1 (354 aa, + strand): Dioxygenase TauD/TfdA. predicted role: biosynthetic, additional; domain order TauD
QEO74897.1 (105 aa, + strand): hypothetical protein
QEO74898.1 (472 aa, + strand): hypothetical protein. predicted role: biosynthetic, additional; domain order AMP-binding
QEO74899.1 (317 aa, + strand): hypothetical protein. domain order Aminotran_4
QEO74900.1 (215 aa, + strand): hypothetical protein
QEO74901.1 (331 aa, + strand): ornithine cyclodeaminase. predicted role: biosynthetic, additional
QEO74902.1 (97 aa, + strand): hypothetical protein
QEO74903.1 (503 aa, + strand): hypothetical protein
QEO74904.1 (3101 aa, + strand): AMP-dependent synthetase and ligase. predicted role: biosynthetic; domain order AMP-binding - PCP - Condensation_LCL - AMP-binding - PCP - Epimerization - TIGR01720 - Condensation_DCL - AMP-binding - PCP
QEO74905.1 (3561 aa, + strand): condensation domain-containing protein. predicted role: biosynthetic; domain order Condensation_LCL - AMP-binding - PCP - Epimerization - TIGR01720 - Condensation_DCL - AMP-binding - PCP - Condensation_LCL - AMP-binding
QEO74906.1 (491 aa, + strand): condensation domain-containing protein. predicted role: biosynthetic, additional; domain order PCP - Epimerization - TIGR01720
QEO74907.1 (433 aa, + strand): beta-lactamase. predicted role: biosynthetic, additional
QEO74908.1 (416 aa, + strand): major facilitator transporter. predicted role: transport
QEO74909.1 (593 aa, - strand): hypothetical protein
QEO74910.1 (377 aa, + strand): aminotransferase. predicted role: biosynthetic, additional; domain order Aminotran_1_2
QEO74911.1 (397 aa, + strand): aminotransferase. predicted role: biosynthetic, additional; domain order Aminotran_1_2
QEO74912.1 (266 aa, + strand): hypothetical protein
QEO74913.1 (370 aa, + strand): O-methyltransferase
QEO74914.1 (93 aa, - strand): hypothetical protein

References: PMID 31451725

This cluster makes enduracididine (MIBiG BGC0002588).

Compounds
enduracididine